Organism: Homo sapiens
Source: ICELLNET, functional category of intercellular communication
Parent category: receptor

Members (23):
- ADGRA2, EGFR, FZD1, FZD10, FZD2, FZD3, FZD4, FZD5, FZD6, FZD7, FZD8, FZD9, KREMEN1, LGR4, LGR5, LGR6, LRP4, LRP5, LRP6, RECK, ROR1, ROR2, WIF1

Category: wnt pathway